Relations of Homo sapiens ADGRG1 in Comparative Toxicogenomics Database, through Pathway Commons
This database curates links between chemicals and genes. Its gene-to-gene pairs are inferred by rule, often only because both genes are linked to the same chemical, so the cited papers may not show a direct effect.

ADGRG1 controls expression of CCL17 [PMID 30597193]; TGM2 [PMID 30597193].
ADGRG1 has its expression controlled by NOG [PMID 27188386].
ADGRG1 is affected by 17beta-estradiol [PMID 14699072, 23019147]; 5-aza-2'-deoxycytidine [PMID 23300844]; 8-Br-cAMP [PMID 22079614]; Arsenic [PMID 18414638]; BKM120 [PMID 36139627]; CGP 52608 [PMID 28238834]; Copper [PMID 20971185]; FR900359 [PMID 37730182]; FREE Fe [PMID 20368581]; Iron [PMID 20368581]; Lasiocarpine [PMID 32234424, 35690182]; N(alpha)-methyl-L-tryptophan [PMID 31054353]; N-Nitrosopyrrolidine [PMID 32234424, 35690182]; Nicotine [PMID 23825647]; O-methyleugenol [PMID 32234424, 35690182]; Rosiglitazone [PMID 25572481]; Vitamin D metabolite [PMID 20368581]; acrolein [PMID 32699268]; acrylamide [PMID 32763439, 35690182]; afimoxifene [PMID 16849584]; aflatoxin B1 [PMID 20106945, 21632981, 21641981, 22100608, 30157460, 32234424 and 1 more]; all-trans-retinoic acid [PMID 21934132, 23724009]; alpha-pinene [PMID 32699268]; aristolochic acid A [PMID 33212167]; atazanavir sulfate [PMID 33819548].
ADGRG1 is affected by belinostat [PMID 26272509, 27188386]; benzo[a]pyrene [PMID 20106945, 21632981, 22316170, 27901495, 30453624, 32234424 and 1 more]; benzo[a]pyrene diol epoxide I [PMID 20382639, 26238291]; beta-naphthoflavone [PMID 32858204]; bis(2-ethylhexyl) phthalate [PMID 31163220]; bisphenol A [PMID 25181051, 29275510, 29718440, 31601247, 32156529]; butan-1-ol [PMID 29432896]; calcitriol [PMID 26485663]; chenodeoxycholic acid [PMID 33819548]; cisplatin [PMID 23300844, 27392435]; copper(II) sulfate [PMID 19549813]; cortisol [PMID 21267416]; cyclosporin A [PMID 25562108, 33819548]; deoxycholic acid [PMID 33819548]; dorsomorphin [PMID 27188386]; doxorubicin [PMID 29803840]; entinostat [PMID 26272509, 27188386]; enzacamene [PMID 30597193]; ethanol [PMID 29432896]; ethyl methanesulfonate [PMID 23649840]; formaldehyde [PMID 23649840]; genistein [PMID 23019147]; glycochenodeoxycholic acid [PMID 33819548]; glycocholic acid [PMID 33819548]; glycodeoxycholic acid [PMID 33819548].
ADGRG1 is affected by isobutanol [PMID 29432896]; leflunomide [PMID 28988120]; lipopolysaccharide [PMID 18192897]; methyl methanesulfonate [PMID 23649840, 26011545]; mifepristone [PMID 17584828]; nefazodone [PMID 33819548]; nickel atom [PMID 23195993]; nickel sulfate [PMID 22714537]; ozone [PMID 32699268]; panobinostat [PMID 26272509, 27188386]; paracetamol [PMID 22230336, 29067470]; perfluorononanoic acid [PMID 32588087]; perfluorooctane-1-sulfonic acid [PMID 18692542, 32588087, 36864359]; perfluorooctanoic acid [PMID 32588087]; phenobarbital [PMID 19159669]; phenylmercury acetate [PMID 26272509, 27188386]; potassium chromate [PMID 22714537]; quercetin [PMID 21632981]; quercitrin [PMID 25193878]; raloxifene hydrochloride [PMID 14699072]; rotenone [PMID 33512557]; silicon dioxide [PMID 25351596, 25895662]; sodium arsenite [PMID 24570342, 29301061, 29361514]; sotorasib [PMID 36139627]; sulforaphane [PMID 31838189].
ADGRG1 is affected by tamoxifen [PMID 14699072]; tartrazine [PMID 33819548]; temozolomide [PMID 31758290]; trametinib [PMID 36139627]; triclosan [PMID 34681664]; troglitazone [PMID 19140230]; valproic acid [PMID 23179753, 27188386]; volatile organic compound [PMID 32699268]; zoledronic acid [PMID 24714768].
ADGRG1 is in a complex with RORA.